Pathway: L-valine biosynthesis
Organism: Sinorhizobium medicae (strain WSM419) (Ensifer medicae)

Class: Amino-acid biosynthesis

Sub-pathway: L-valine from pyruvate
Step 2 of 4: Ketol-acid reductoisomerase (NADP(+)), gene ilvC (Smed_1962), UniProt A6UAW6, EC 1.1.1.86
  (2R)-2,3-dihydroxy-3-methylbutanoate + NADP(+) = (2S)-2-acetolactate + NADPH + H(+) [RHEA:22068]
  (2R,3R)-2,3-dihydroxy-3-methylpentanoate + NADP(+) = (S)-2-ethyl-2-hydroxy-3-oxobutanoate + NADPH + H(+) [RHEA:13493]
  Cofactors: Mg(2+)
  Evidence for the pathway: by sequence model
Step 3 of 4: Dihydroxy-acid dehydratase, gene ilvD (Smed_2723), UniProt A6UD23, EC 4.2.1.9
  (2R)-2,3-dihydroxy-3-methylbutanoate => 3-methyl-2-oxobutanoate + H2O [RHEA:24809]
  (2R,3R)-2,3-dihydroxy-3-methylpentanoate => (S)-3-methyl-2-oxopentanoate + H2O [RHEA:27694]
  Cofactors: [2Fe-2S] cluster, Mg(2+)
  Function: Functions in the biosynthesis of branched-chain amino acids. Catalyzes the dehydration of (2R,3R)-2,3-dihydroxy-3-methylpentanoate (2,3-dihydroxy-3-methylvalerate) into 2-oxo-3-methylpentanoate (2-oxo-3-methylvalerate) and of (2R)-2,3-dihydroxy-3-methylbutanoate (2,3-dihydroxyisovalerate) into 2-oxo-3-methylbutanoate (2-oxoisovalerate), the penultimate precursor to L-isoleucine and L-valine, respectively.
  Evidence for the pathway: by sequence model
